MNXR144466: ADP-ribose diphosphatase

Reaction: GMP + aldehydo-D-ribose 5-phosphate = GDPribose + H2O
Not balanced or not checked.
EC numbers: 3.6.1.13 (ADP-ribose diphosphatase)

The same reaction in each source database:
- SABIO-RK 7969: H2O + GDPribose = D-Ribose 5-phosphate + GMP
